Relations of Homo sapiens LINC01194 in Comparative Toxicogenomics Database, through Pathway Commons

LINC01194 is affected by aflatoxin B1 [PMID 30157460]; benzo[a]pyrene [PMID 30157460].